Caption: Reactions catalyzed by PurT transformylase (A) and PurK (B). The common catalytic steps are the formation of an acyl phosphate intermediate upon ATP cleavage, followed by the nucleophilic attack on the carboxyl carbon of the intermediates by the amino nitrogen of the mononucleotides. The intermediates are formyl phosphate for PurT and carboxyl phosphate (or a CO2 breakdown product) for PurK, respectively.
Paper: Structural and functional modularity of proteins in the de novo purine biosynthetic pathway. Hui Li, et al. Protein Sci. 2009 May;18(5):881-892. PMC2771292, F1
Pathway figure: Reactions catalyzed by PurT transformylase (A) and PurK (B)
